A biochemical reaction

## Equation
S-Adenosyl-L-methionine + myo-Inositol <=> S-Adenosyl-L-homocysteine + L-Bornesitol

## Compounds
  S-Adenosyl-L-methionine (C00019, C15H22N6O5S)
  S-Adenosyl-L-homocysteine (C00021, C14H20N6O5S)
  myo-Inositol (C00137, C6H12O6)
  L-Bornesitol (C03660, C7H14O6)

## Substrate-product pairs
  S-Adenosyl-L-methionine / S-Adenosyl-L-homocysteine (RC00003)
  myo-Inositol / L-Bornesitol (RC00466)

## Pathways
  Inositol phosphate metabolism (map00562)

The reaction described above: S-adenosyl-L-methionine:1D-myo-inositol 3-O-methyltransferase
KEGG reaction R01189

## Enzymes
  inositol 3-methyltransferase (EC 2.1.1.39)

## Comment
  formerly called "myo-Inositol 1-O-methyltransferase" on old nomenclature system of inositol numbering

## Cross-references
  RHEA: 18880
